SynGO synapse annotation of Svop
GO-CAM causal activity model. Organism: Rattus norvegicus.
Rationale: Figure 7: highly purified synaptic vesicles obtained by controlled pore-glass chromatography showed that SVOP proteins are highly enriched in synaptic vesicles (similar as the homologous SV2 proteins) Figure 8: immunoprecipitations of synaptic vesicles from brain homogenates with beads coated with antibodies to synaptotagmin and synaptobrevin showed SVOP co-immunoprecipitation 19/6/2018 Pim - Based on the known transmembrane topology of the protein, the "integral component of ... membrane" term was chosen.. Experimental description: M&M: RAT brain fractionations were performed essentially as described by Huttner et al. (1983)

Annotated activities:
1. activity of Svop [PMID 9801366]
   occurs in: synaptic vesicle membrane (part of brain) [PMID 9801366]

Gene products: Svop